Reaction: H2O + Dansyl-Pro-Ala-Arg <-> L-Arginine + Dansyl-Pro-Ala (SABIO-RK)
MetaNetX Reaction: MNXR131272

Anas platyrhynchos: metallocarboxypeptidase D (EC 3.4.17.22), CPD (Q90240). Source: gp180, a protein that binds duck hepatitis B virus particles, has metallocarboxypeptidase D-like enzymatic activity (PMID 9525948).
  H2O + Dansyl-Pro-Ala-Arg => L-Arginine + Dansyl-Pro-Ala; rate law Michaelis-Menten; recombinant; pH 5.5, 37 °C; Km(Dansyl-Pro-Ala-Arg) 1.7e-05 ± 2e-06 M, kcat 57 ± 1 s^-1, kcat/Km(Dansyl-Pro-Ala-Arg) 3.4e+06 ± 6e+05 M^-1 s^-1, concentration(Dansyl-Pro-Ala-Arg) 1.25e-05 to 0.0004 M